Protein: PRKCQ (protein kinase C theta)
Species: Homo sapiens
Database: PhosphoSitePlus regulatory sites
Protein type: EC 2.7.11.13; KINASE; Kinase, protein; Protein kinase, AGC; Protein kinase, Ser/Thr (non-receptor)
UniProt: Q04759

Modified sites with a known effect (5):
- Y90 phosphorylation: SETTVELySLAERCR | function: molecular association, regulation; intracellular localization; enzymatic activity, induced | process: transcription, altered | other binding: Other (induced) | PMID 10652356; 17548359
- T219 phosphorylation: SAINSREtMFHKERF | function: intracellular localization | note: phosphorylation of site may be important in antigen receptor-mediated signaling | PMID 16252004
- T538 phosphorylation: LGDAKTNtFCGTPDY | domain Pkinase | function: enzymatic activity, induced | process: carcinogenesis, inhibited; autophagy, induced; cell growth, inhibited; signaling pathway regulation; transcription, altered | PMID 11772397; 16252004; 21983831; 35403545
- S676 phosphorylation: LNEKPRLsFADRALI | domain Pkinase_C | function: enzymatic activity, induced | process: transcription, altered | note: inhibits transcription; assayed in vitro | PMID 11772397; 16252004
- S695 phosphorylation: QNMFRNFsFMNPGME | domain Pkinase_C | function: protein stabilization; molecular association, regulation; enzymatic activity, induced | protein binding: PDK1 (induced) | note: assayed in vitro | PMID 11772397; 15364937; 16252004
